H 2545
Rattus norvegicus, Comparative Toxicogenomics Database, MeSH C441088

Interactions in context:
- H 2545 inhibits the reaction [Doxorubicin results in increased phosphorylation of AKT1 protein] (PMID 15613977)
